Rovers1995_Photsynthetic_Oscillations (BioModels BIOMD0000000292)

Organism: Viridiplantae
Publication: PMID 7772723
Annotated as: KEGG rn00710, GO:0019253

This is the model described in the article:
Photosynthetic oscillations and the interdependence of photophosphorylation and electron transport as studied by a mathematical model.
Rovers W, Giersch C. Biosystems. 1995;35(1):63-73. PMID: 7772723
Abstract:
A simple mathematical model of photosynthetic carbon metabolism as driven by ATP and NADPH has been formulated to analyse photosynthetic oscillations. Two essential assumptions of this model are: (i) reduction of 3-phosphoglycerate to triosephosphate in the Clavin cycle is limited by ATP, not by NADPH, and (ii) photophosphorylation is affected by the availability of both ADP and NADP, while electron transport is limited by NADP only. The model produces oscillations of observed damping and period in ATP and NADP concentrations which are about 180 degrees out of phase, while three alternative proposals regarding coupling of electron transport and photophosphorylation do not produce oscillatory model solutions. The phases of ATP and NADPH are in reasonable agreement with the available experimental data. The model (which assumes that redox control of photophosphorylation is part of the oscillatory mechanism) is compared with an alternative proposal (that oscillations are due to interdependence of turnover of adenylates and Calvin cycle intermediates). From the similarity of the mathematical structures of both models it is inviting to speculate that both models are partial aspects of the oscillatory mechanism.

Compartments: c (size 1) GO:0009570

Species
- NADPH: simple molecule; initial 0.7; CHEBI:16474; KEGG C00005
- ADP: simple molecule; initial 2; fixed; KEGG C00008; CHEBI:16761
- ATP: simple molecule; initial 0.5; CHEBI:15422; KEGG C00002
- X: simple molecule; initial 2; CHEBI:16108; CHEBI:17797; CHEBI:17363; CHEBI:16905; CHEBI:15946; CHEBI:48153; CHEBI:17969; CHEBI:15721
- Y: simple molecule; initial 1; fixed; CHEBI:17794; CHEBI:16710; KEGG C00197; KEGG C01182
- NADP_super_+: symbol NADP; simple molecule; initial 0.5; fixed; CHEBI:18009; KEGG C00006

Reactions
1. v4: NADP_super_+ => NADPH
   rate = c * k4 * NADP
   GO:0009780
2. v3 (phosphorylation): 2 ADP => 2 ATP
   essential activator: NADP_super_+
   rate = c * k3 * ADP * NADP
   GO:0009777
3. v2 (conversion): Y + NADPH + ATP => X + ADP + NADP_super_+
   rate = c * k2 * ATP
   KEGG R01512, KEGG R01063, EC 2.7.2.3, EC 1.2.1.13, EC 1.2.1.59
4. v1 (phosphorylation): X + ATP => Y + ADP
   rate = c * k1 * X
   EC 2.7.1.19, KEGG R01523

Rules and equations
- NADP = N0 - NADPH
- ADP = A0 - ATP

Parameters
k1 = 0.123 per s; k2 = 0.625 per s; k3 = 0.3 per mM per s; k4 = 0.614 per s; N0 = 1.2 mM; A0 = 2.5 mM